Candidate Homo sapiens genes, from OCR of the figure and alias matching: IL10, EBI3, MSC

Caption: The role of MSCs in regulating the IL-10 producing regulatory B cells. MSCs perform functions on modulating IL-10 producing regulatory B cells via many manners, including (1) Cell-to-cell contact: MSCs play roles in B cells via PD1-PDL1 pathway to inhibit antigen-dependent proliferation and differentiation, and induce Bregs. (2) Soluble factors: IL-10-producing Breg subsets, including CD5+ Bregs, CD24highCD38high Bregs, CD1d+CD5+ Bregs, and CD23+CD43+ Bregs, are mediated by MSCs-secreting soluble factors. (3) Extracellular Vesicles: MSCs-EVs could inhibit B cell proliferation and BCR-mediated Ca2+ mobilization, regulate PI3K-AKT signaling pathway in B cells that is critical for Breg cell development, and induce CD24highCD38high B cell subpopulation, a classic phenotype of Bregs, but without IL-10 production. Based on the current data, MSCs-EVs might be involved in MSCs regulating IL-10 producing B cells.
Paper: The Immunomodulatory Effects of Mesenchymal Stem Cells on Regulatory B Cells. Jialing Liu, et al. Front Immunol. 2020;11:1843. PMC7456948, F1
Pathway figure: MSCs in regulating the IL-10 producing regulatory B cells
